TWIST1: innate immunity interactions
Curated in InnateDB. Organism: Homo sapiens.

- OVOL2 interacts with TWIST1 (physical association; TWIST1 dna). chromatin immunoprecipitation assay, epithelial cell of lung, lung adenocarcinoma cell line, PMID 27884772